Organism: Homo sapiens

Ligands in cell-cell communication lists:
1. CE(18:1(11Z)): listed by MetaLinksDB; metabolite inhibition
2. Ethanol: listed by MetaLinksDB; metabolite activation; score 688
3. Glyburide: listed by MetaLinksDB; metabolite inhibition; score 826
4. IL16 (Pro-interleukin-16): listed by NicheNet v1; predicted
5. Repaglinide: listed by MetaLinksDB; metabolite inhibition; score 800

Receptor: KCNJ1
Protein name: ATP-sensitive inward rectifier potassium channel 1